A biochemical reaction

[Equation]
(2-Naphthyl)methanol + NAD+ <=> 2-Naphthaldehyde + NADH + H+

[Compounds]
  NAD+ (C00003, C21H28N7O14P2)
  NADH (C00004, C21H29N7O14P2)
  H+ (C00080, H)
  (2-Naphthyl)methanol (C02909, C11H10O)
  2-Naphthaldehyde (C14099, C11H8O)

[Substrate-product pairs]
  NAD+ / NADH (RC00001)
  (2-Naphthyl)methanol / 2-Naphthaldehyde (RC00116)

[Pathways]
  Naphthalene degradation (map00626)
  Microbial metabolism in diverse environments (map01120)
  Degradation of aromatic compounds (map01220)

Name of this reaction: (2-naphthyl)methanol:NAD+ oxidoreductase
KEGG reaction R06927

[Enzymes]
  alcohol dehydrogenase (EC 1.1.1.1)

[Orthologs]
  alcohol dehydrogenase (ADH, K00001): Arabidopsis AT1G32780, AT1G64710, AT5G24760
  S-(hydroxymethyl)glutathione dehydrogenase / alcohol dehydrogenase (frmA, ADH5, K00121): human ADH5; budding yeast SFA1; Arabidopsis AT1G22430, AT1G22440, AT4G22110, AT5G42250, HOT5; E. coli frmA
  acetaldehyde dehydrogenase / alcohol dehydrogenase (adhE, K04072): E. coli adhE
  alcohol dehydrogenase, propanol-preferring (adhP, K13953): budding yeast ADH5, ADH3, ADH2, ADH1; E. coli adhP
  alcohol dehydrogenase (yiaY, K13954): budding yeast ADH4; E. coli yiaY
